MNXR186598: reaction in the MetaNetX namespace

Reaction: S-adenosyl-L-homocysteine + 2-all trans-hexaprenyl-6-methoxy-3-methylaminophenol + H(+) = S-adenosyl-L-methionine + 2-all trans-hexaprenyl-6-methoxyaminophenol
Mass and charge balanced.

The same reaction in each source database:
- ModelSEED rxn45946: S-Adenosyl-L-methionine + 2-demethyl-4-amino-demethoxy-Q6H2 = S-Adenosyl-homocysteine + H+ + 2-hexaprenyl-3-methyl-6-methoxyaminophenol
